Histidine metabolism in Escherichia coli O103:H2 str. 12009
Subsystem of iECO103_1326, a genome-scale metabolic model of Escherichia coli O103:H2 str. 12009. It holds 1 reaction.

1. Urocanase (URCN), EC 4.2.1.49
   H2O + Urocanate => 4-Imidazolone-5-propanoate  (cytosol)
   Rhea 13103, 13101; KEGG R02914; MetaNetX MNXR105150 Closed in the default model.